Regulator: CIT (citron rho-interacting serine/threonine kinase)
Species: Homo sapiens
Database: CollecTRI2
Regulator class: candidate transcription cofactor
Content: signed links from curated resources and from text mining of abstracts (ExTRI2); counts in brackets are statements of an increase or a decrease

Activated targets (8):
- AURKB (aurora kinase B): ExTRI2; PMID 27009191
- CSNK2A2 (casein kinase 2 alpha 2): ExTRI2; PMID 26586574
- FHL1 (four and a half LIM domains 1): ExTRI2; PMID 16061799
- PDLIM4 (PDZ and LIM domain 4): ExTRI2; PMID 16061799
- PPIA (peptidylprolyl isomerase A): ExTRI2; PMID 32185224
- PRKAA1 (protein kinase AMP-activated catalytic subunit alpha 1): ExTRI2; PMID 34305997
- SQSTM1 (sequestosome 1): ExTRI2; PMID 34305997
- YAP1 (Yes1 associated transcriptional regulator): ExTRI2 (2 up, 0 down); PMID 31068310, 31988454

Repressed targets (4):
- IL6 (interleukin 6): ExTRI2; PMID 34305997
- NOS3 (nitric oxide synthase 3): ExTRI2; PMID 26593676
- RHOG (ras homolog family member G): ExTRI2; PMID 20971191
- TUBB3 (tubulin beta 3 class III): ExTRI2; PMID 26586574

Targets with no sign in the literature, given a positive sign by the database's default rules (14):
- CALR (calreticulin): ExTRI2; PMID 35027076
- CCND1 (cyclin D1): ExTRI2; PMID 30565087
- EGFR (epidermal growth factor receptor): ExTRI2; PMID 30565087
- F8 (coagulation factor VIII): ExTRI2; PMID 17555134
- JAK1 (Janus kinase 1): ExTRI2; PMID 30565087
- MTOR (mechanistic target of rapamycin kinase): ExTRI2; PMID 30565087
- PFN1 (profilin 1): ExTRI2; PMID 35027076
- PTGS2 (prostaglandin-endoperoxide synthase 2): ExTRI2; PMID 30565087
- PTK2 (protein tyrosine kinase 2): ExTRI2; PMID 30565087
- RAF1 (Raf-1 proto-oncogene, serine/threonine kinase): ExTRI2; PMID 30565087
- RALB (RAS like proto-oncogene B): ExTRI2; PMID 30565087
- SOS1 (SOS Ras/Rac guanine nucleotide exchange factor 1): ExTRI2; PMID 30565087
- TGFA (transforming growth factor alpha): ExTRI2; PMID 30565087
- VCL (vinculin): ExTRI2; PMID 35027076
